Cellular RhoA Functions by the Integrated Application of Gene Set Enrichment Analysis
Discovery of Cellular RhoA Functions by the Integrated Application of Gene Set Enrichment Analysis. Kwang-Hoon Chun. Biomol Ther (Seoul). 2022 Jan 1;30(1):98-116. PMC8724844, F7a

Mapping GSEA results on KEGG pathways. For two pathways obtained from GSEA on the KEGG pathways, DEGs were expressed in the signaling pathway diagram of (A) “SNARE interaction in vesicular transport” (KEGG id#: 04130) and (B) “DNA replication” signaling pathways (KEGG id#: 03030). Significantly upregulated or downregulated genes (p<0.05) by RhoA depletion are colored red or blue. Genes without significant change are colored green.

Text mining of the figure suggests these Homo sapiens genes: SNAR-E, SNAP23, STX4, STX2, STX1A, STX3, VAMP1, VAMP2, VAMP3, VAMP8, TG, TRA-TGC7-1, BET1, VAMP4, STX11, SNAP29, STX16, STX6, STX17, STX5, EYA1, GOSR2, YKT6, VAMP5, STX18, USE1, UBE2Z, BNIP1, VAMP7, VTI1B, STX7, STX8, IK, DYRK3
